emericellamides biosynthetic gene cluster (FunBGCs FBGC00293)

Organism: Aspergillus nidulans FGSC A4
Core enzymes: HR-PKS, NRPS

Genes, in cluster order
- easA (ANIA_02545; XP_660149.2; 6919 aa, -): nonribosomal peptide synthetase EasA
- ANIA_02546 (XP_660150.1; 164 aa, -): hypothetical protein ANIA_02546
- easB (ANIA_02547; XP_660151.1; 2534 aa, -): polyketide synthase EasB
- easC (ANIA_02548; XP_660152.2; 479 aa, +): acyltransferase EasC
- easD (ANIA_02549; XP_660153.1; 565 aa, -): CoA ligase EasD

References: PMID 18559263, doi:10.1016/j.chembiol.2008.05.010